Reaction: beta-D-talopyranose + ATP = D-Talose 6-phosphate + ADP
Not balanced or not checked.
Compounds:
- beta-D-talopyranose (MNXM1105844; chebi:83029), C6H12O6, charge 0, SMILES OC[C@H]1O[C@@H](O)[C@@H](O)[C@@H](O)[C@H]1O
- ATP (MNXM3; chebi:30616), C10H12N5O13P3, charge -4, SMILES NC1=NC=NC2=C1N=CN2[C@@H]1O[C@H](COP(=O)([O-])OP(=O)([O-])OP(=O)([O-])[O-])[C@@H](O)[C@H]1O
- D-Talose 6-phosphate (MNXM167585; sabiorkM:23413)
- ADP (MNXM40333; chebi:456216), C10H12N5O10P2, charge -3, SMILES NC1=NC=NC2=C1N=CN2[C@@H]1O[C@H](COP(=O)([O-])OP(=O)([O-])[O-])[C@@H](O)[C@H]1O

The same reaction in each source database:
- SABIO-RK: ATP + D-Talose = ADP + D-Talose 6-phosphate

Names: hexokinase
EC numbers: 2.7.1.1 (hexokinase)
Source identifiers: SABIO-RK 9554
MetaNetX MNXR144478
